Type: synthetic organic, approved drug

Targets:
1. kinase insert domain receptor [KDR] (inhibitor, inhibition; pIC50 7.5; human; PMID 29657135)
2. ret proto-oncogene [RET] (inhibitor, inhibition, selective; pIC50 9.4; human; PMID 29657135)

Ligand: pralsetinib